PHB2 (prohibitin 2)
Signalling relations curated in SPIKE. Organism: Homo sapiens.

Interacts with: DDX20 (Y2H) [PMID 17145710, 17353931]; MMS19 (Y2H) [PMID 17145710, 17353931]; RUNX3 (Y2H) [PMID 17145710]; LGALS3BP (Y2H) [PMID 17145710, 17353931]; ABCB1 (Y2H) [PMID 17145710]; HDAC3 (Y2H) [PMID 17145710]; IKBKE (Y2H) [PMID 17145710]; EWSR1 (Y2H) [PMID 17145710]; SERINC3 (Y2H) [PMID 17145710, 17353931]; MCC (Y2H) [PMID 17145710]; NUP205 (Y2H) [PMID 17145710, 17353931]; PPP2R1A (Y2H) [PMID 17145710]; SIRT2 (Y2H) [PMID 17145710, 17353931]; PTMA (IP) [PMID 16189514]; COPG1 (Y2H) [PMID 17145710, 17353931]; NELFCD (IP) [PMID 17353931]; MYH8 (Y2H) [PMID 17145710]; RELA (Y2H) [PMID 14743216, 17145710]; DYNC1H1 (Y2H) [PMID 17145710]; EPB41 (Y2H) [PMID 17145710]; EPPK1 (Y2H) [PMID 17145710, 17353931]; NUP93 (Y2H) [PMID 17145710, 17353931]; TSC22D1 (Y2H) [PMID 17145710]; RAPGEF2 (Y2H) [PMID 17145710]; USP15 (Y2H) [PMID 17145710, 17353931]
Interacts with: SLC3A2 (Y2H) [PMID 17145710]; RIPK2 (Y2H) [PMID 17145710, 17353931]; FLRT3 (Y2H) [PMID 17145710]; PDXDC1 (IP) [PMID 17353931]; ATXN10 (Y2H) [PMID 17145710]; CTNNB1 (Y2H) [PMID 17145710, 17353931]; PFAS (Y2H) [PMID 17145710]; CDC25B (Y2H) [PMID 17145710, 17353931]; TFE3 (Y2H) [PMID 17145710, 17353931]; FTSJ1 (Y2H) [PMID 17145710]; TIMM50 (Y2H) [PMID 17145710, 17353931]; JUP (Y2H) [PMID 17145710, 17353931]; TRAF6 (Y2H) [PMID 17145710]